MDPA-mediated mechano-immune reprogramming in colorectal cancer
Biomimetic nanodecoys remodel the mechano-immune microenvironment to potentiate checkpoint blockade in colorectal cancer. Nannan Wang, et al. J Nanobiotechnology. 2026;24(NA). PMC13227756, F7

Schematic illustration of MDPA-mediated mechano-immune reprogramming in colorectal cancer. MDPAs leverage platelet-mimetic targeting to accumulate in tumors and initiate a dual-pathway remodeling process. Path 1 (Mechanical): Released Defactinib inhibits the Integrin-FAK-YAP axis, reducing ECM stiffness and cytoskeletal tension to dismantle physical barriers. Path 2 (Immune): This mechanical softening facilitates CD8+ T cell infiltration, which synergizes with anti-PD-L1 checkpoint blockade to drive tumor cells toward an antigen-presenting phenotype and activate anti-tumor immunity. Collectively, this strategy reshapes the immune-epithelial-stromal crosstalk to promote tumor regression

Candidate Homo sapiens genes, from OCR of the figure and alias matching: ACTA1, ACTA2, ACTB, ACTC1, ACTG1, ACTG2, PTK2, PDCD1, RPL17, YAP1, CD274, CD8A, CD8B, MYH14, MYO6, MYO10, MYO16, MYO19, MYH1, MYH10, MYH11, MYH13, MYH15, MYH16, MYH2, MYH3, MYH4, MYH6, MYH7, MYH7B, MYH8, MYH9, MYO1A, MYO1B, MYO1C, MYO1D, MYO1E, MYO1F, MYO1G, MYO1H, MYO3A, MYO3B, MYO5A, MYO5B, MYO5C, MYO7A, MYO7B, MYO9A, MYO9B, MYO15A, MYO15B, MYO18A, MYO18B, MYL1, MYL3, MYL4, MYL6, MYL6B, MYL10, MYL12A, MYL12B, MYL2, MYL5, MYL7, MYL9, MYL11
